Relations of Homo sapiens TBC1D3H in Comparative Toxicogenomics Database, through Pathway Commons

TBC1D3H is affected by benzo[a]pyrene [PMID 27901495]; bisphenol A [PMID 37244401]; cyclosporin A [PMID 22147139]; valproic acid [PMID 29154799].